EC 1.14.11.21: clavaminate synthase (BRENDA) (part 1 of 2)
Reaction: deoxyamidinoproclavaminate + 2-oxoglutarate + O2 = amidinoproclavaminate + succinate + CO2
Class: Oxidoreductases > Acting on paired donors, with incorporation or reduction of molecular oxygen > With 2-oxoglutarate as one donor, and incorporation of one atom of oxygen into each donor
Synonyms: CAS, CAS1, CAS2, clavaminate synthase 1, clavaminate synthase 2, clavaminic acid synthase, CS, synthase, clavaminate
KEGG pathways: Biosynthesis of secondary metabolites
MetaCyc pathways: clavulanate biosynthesis

Protein in Streptomyces clavuligerus: 2 isozymes CS1 and CS2; isozyme CS2 is encoded on orf5 [Townsend 2002]; strain ATCC 27064 [Salowe 1990, Iwata-Reuyl 1993]; studied in [Salowe 1991, Elson 1992]; 2 isozymes CS1 and CS2 [Janc 1995, Busby 1995]; 2 isozymes CAS1 and CAS2, encoded by genes cas1 and cas2, respectively [Paradkar 1995]; isozyme CS2 [Busby 1996, Khaleeli 2000]; 2 isozymes CS1 and CS2; 2 isozymes CAS1 and CAS2, encoded by genes cas1 and cas2, respectively [Baldwin 1997]; recombinant purifed isozyme CS2 [Zhou 1998, Lloyd 1999]; cs1 (Q05581) (cs1 (Q05581): recombinant CAS1; cs1 (Q05581): crystal structure of isozyme CAS1, complexed or uncomplexed, recombinant from Escherichia coli, Protein Data Bank: 1DS0, 1DS1, 1DRY, 1DRT, 1GVG) [Zhang 2000, Zhang 2002]; isozyme CAS2 [Doan 2000]; cs1 (Q05581) (recombinant purifed isozyme CS2) [Zhou 2001]; cs1 (Q05581) [Borowski 2007]; cs1 (Q05581), cs2 (Q05582) [Chin 2011]; cas2 (Q53939) [Shrestha 2017]
Reaction and mechanism in Streptomyces clavuligerus: deoxyamidinoproclavaminate + 2-oxoglutarate + O2 = amidinoproclavaminate + succinate + CO2 (this reaction is due to a proclavaminate amidinohydrolase PAH, gene cla) [Townsend 2002, Paradkar 1995, Busby 1996, Baldwin 1997, Lloyd 1999]; dihydroclavaminate + 2-oxoglutarate + O2 = clavaminate + succinate + CO2 + H2O (kinetic mechanism) [Salowe 1990]; proclavaminate + 2-oxoglutarate + O2 = dihydroclavaminate + succinate + CO2 + H2O (kinetic mechanism) [Salowe 1990]; deoxyamidinoproclavaminate + 2-oxoglutarate + O2 = amidinoproclavaminate + succinate + CO2 (reaction mechanism) [Salowe 1991, Janc 1995, Zhang 2002]; dihydroclavaminate + 2-oxoglutarate + O2 = clavaminate + succinate + CO2 + H2O (reaction mechanism) [Salowe 1991, Elson 1992, Iwata-Reuyl 1993, Janc 1995, Busby 1995, Paradkar 1995, Busby 1996, Baldwin 1997, Zhou 1998, Lloyd 1999, Zhang 2000, Doan 2000, Zhou 2001, Zhang 2002]; proclavaminate + 2-oxoglutarate + O2 = dihydroclavaminate + succinate + CO2 + H2O (reaction mechanism) [Salowe 1991, Elson 1992, Iwata-Reuyl 1993, Janc 1995, Busby 1995, Paradkar 1995, Busby 1996, Baldwin 1997, Zhou 1998, Lloyd 1999, Zhang 2000, Doan 2000, Zhou 2001, Zhang 2002]; dihydroclavaminate + 2-oxoglutarate + O2 = clavaminate + succinate + CO2 + H2O (substrate-binding mechanism) [Zhou 1998, Zhang 2000]; proclavaminate + 2-oxoglutarate + O2 = dihydroclavaminate + succinate + CO2 + H2O (substrate-binding mechanism) [Zhou 1998, Zhang 2000]; deoxyamidinoproclavaminate + 2-oxoglutarate + O2 = amidinoproclavaminate + succinate + CO2 once the oxoferryl species is formed, the oxidative cyclization most likely involves either a mechanism involving C4'(S)-H bond cleavage of the monocyclic beta-lactam ring, or a biosynthetically unprecedented mechanism comprising oxidation of the hydroxyl group of procavaminate to an O-radical, retro-aldol-like decomposition of the O-radical to an aldehyde and a C-centered radical, which is stabilized by the captodative effect, abstraction of a hydrogen atom from the C4'(S) position of the C-centered radical by the Fe(III)-OH species yielding an azomethine ylide, and 1,3-dipolar cycloaddition to the ylide with aldehyde acting as a dipolarophile [Borowski 2007]
Natural substrates and products in Streptomyces clavuligerus: deoxyguanidinoproclavaminate + 2-oxoglutarate + O2 -> guanidinoproclavaminate + succinate + CO2 + H2O [Townsend 2002, Janc 1995, Busby 1995, Busby 1996, Baldwin 1997, Zhou 1998, Lloyd 1999, Zhou 2001, Zhang 2002]; dihydroclavaminate + 2-oxoglutarate + O2 -> clavaminate + succinate + CO2 + H2O [Townsend 2002, Salowe 1990, Salowe 1991, Elson 1992, Janc 1995, Paradkar 1995, Busby 1996, Baldwin 1997, Zhou 1998, Lloyd 1999, Zhou 2001, Zhang 2002]; biosynthesic pathway of clavulanic acid, a beta-lactamase inhibitor [Townsend 2002, Salowe 1990, Janc 1995, Paradkar 1995, Busby 1996, Zhou 1998, Lloyd 1999, Zhang 2002]; proclavaminate + 2-oxoglutarate + O2 -> dihydroclavaminate + succinate + CO2 + H2O [Townsend 2002, Salowe 1990, Salowe 1991, Elson 1992, Janc 1995, Paradkar 1995, Baldwin 1997, Zhou 1998, Lloyd 1999, Zhou 2001, Zhang 2002]; deoxyamidinoproclavaminate + 2-oxoglutarate + O2 -> amidinoproclavaminate + succinate + CO2 + H2O [Salowe 1991, Janc 1995, Zhou 2001]; involved in the conversion of monocyclic beta-lactams into bicyclic beta-lactams [Elson 1992, Baldwin 1997]; enzyme plays a critical role in the biosynthesis of the clavam metabolites [Janc 1995, Paradkar 1995]; deoxyamidinoproclavaminate + 2-oxoglutarate + O2 -> amidinoproclavaminate + succinate + CO2 + H2O (this reaction is due to a proclavaminate amidinohydrolase, i.e. cla) [Paradkar 1995, Busby 1996]; proclavaminate + 2-oxoglutarate + O2 -> dihydroclavaminate + succinate + CO2 + H2O (product: product is a transient intermediate in the overall reaction process) [Busby 1996]; (3S,5S)-dihydroclavaminate + 2-oxoglutarate + O2 -> (3S,5S)-clavaminate + succinate + CO2 + H2O (the enzyme is involved in clavulanic acid biosynthesis) [Shrestha 2017]; proclavaminate + 2-oxoglutarate + O2 -> dihydroclavaminate + succinate + CO2 + H2O (the enzyme is involved in clavulanic acid biosynthesis) [Shrestha 2017]
Substrates and products in Streptomyces clavuligerus: deoxyamidinoproclavaminate + 2-oxoglutarate + O2 -> amidinoproclavaminate + succinate + CO2 + H2O (this reaction is due to a proclavaminate amidinohydrolase, i.e. cla) [Townsend 2002, Baldwin 1997, Lloyd 1999, Zhang 2000]; deoxyguanidinoproclavaminate + 2-oxoglutarate + O2 -> guanidinoproclavaminate + succinate + CO2 + H2O (hydroxylation) [Townsend 2002, Janc 1995, Busby 1995, Busby 1996, Baldwin 1997, Zhou 1998, Lloyd 1999, Zhang 2000, Khaleeli 2000, Doan 2000, Zhou 2001, Zhang 2002]; dihydroclavaminate + 2-oxoglutarate + O2 -> clavaminate + succinate + CO2 + H2O (cyclization) [Townsend 2002, Salowe 1990, Iwata-Reuyl 1993, Janc 1995, Busby 1995, Paradkar 1995, Busby 1996, Baldwin 1997, Zhou 1998, Lloyd 1999, Zhang 2000, Khaleeli 2000, Doan 2000, Zhou 2001, Zhang 2002]; specific for 2-oxoglutarate [Townsend 2002, Salowe 1990, Iwata-Reuyl 1993, Baldwin 1997, Lloyd 1999]; proclavaminate + 2-oxoglutarate + O2 -> dihydroclavaminate + succinate + CO2 + H2O (saturation) [Townsend 2002, Salowe 1990, Salowe 1991, Elson 1992, Iwata-Reuyl 1993, Janc 1995, Busby 1995, Paradkar 1995, Baldwin 1997, Zhou 1998, Lloyd 1999, Zhang 2000, Khaleeli 2000, Doan 2000, Zhou 2001, Zhang 2002]; (2S,3R)-proclavaminate + 2-oxoglutarate + O2 <=> clavaminate + succinate + CO2 + H2O [Salowe 1990]; 2-oxoglutarate + O2 -> ? + H2O2 (side reaction in absence of proclavaminate, oxidative decarboxylation of 2-oxoglutarate in presence of Fe2+ and formation of peroxide, which inactivates the enzyme) [Salowe 1990, Janc 1995]; stereospecificity [Salowe 1990, Salowe 1991, Elson 1992]; proclavaminate + 2-oxoglutarate + O2 -> dihydroclavaminate + succinate + CO2 + H2O (no activity with the racemic erythro isomers (2S,3S) and (2R,3R)) [Salowe 1990, Janc 1995]; proclavaminate + 2-oxoglutarate + O2 -> dihydroclavaminate + succinate + CO2 + H2O (specific for the threo-(2S,3R) enantiomer) [Salowe 1990, Salowe 1991, Elson 1992, Janc 1995]; 2-oxoglutarate + O2 -> ? + H2O2 [Salowe 1991]; dihydroclavaminate + 2-oxoglutarate + O2 -> clavaminate + succinate + CO2 + H2O (cyclization; product: 5S) enantiomer) [Salowe 1991, Elson 1992]; proclavaminate + 2-oxoglutarate + O2 -> dihydroclavaminate + succinate + CO2 + H2O ((4'RS)-rac-proclavaminate) [Salowe 1991, Iwata-Reuyl 1993]; enzyme has a requirement for the 3-hydroxyl group and is specific for C-5 analogues of proclavaminate [Elson 1992]; no activity with dehydroproclavaminate and C-5 oxygenated, N-formyl, or N-acetylglycyl proclavaminate derivatives [Elson 1992]
Substrates and products in Streptomyces clavuligerus: deoxyamidinoproclavaminate + 2-oxoglutarate + O2 -> amidinoproclavaminate + succinate + CO2 + H2O (product: 10% of the product is proclavaminate, 90% of the product is E-(2S)-5-amino-2(2'-oxoazetidin-1-yl)-pent-3,4-enoate) [Iwata-Reuyl 1993]; deoxyamidinoproclavaminate + 2-oxoglutarate + O2 -> E-(2S)-5-amino-2(2'-oxoazetidin-1-yl)-pent-3,4-enoate + succinate + CO2 + H2O + ? (isozyme CS2; product: 10% of the product is proclavaminate, 90% of the product is E-(2S)-5-amino-2(2'-oxoazetidin-1-yl)-pent-3,4-enoate) [Iwata-Reuyl 1993]; dihydroclavaminate + 2-oxoglutarate + O2 -> clavaminate + succinate + CO2 + H2O (stereochemical course of oxygen insertion) [Iwata-Reuyl 1993]; 4'-vinyl proclavaminate, 4'-ethynyl proclavaminate, and 4-cyclopropyl proclavaminate are no substrates [Iwata-Reuyl 1993]; N-alpha-acetyl-L-arginine + 2-oxoglutarate + O2 -> 4-hydroxy-N-alpha-acetyl-L-arginine + succinate + CO2 + H2O (hydroxylation) [Iwata-Reuyl 1993, Busby 1996, Zhang 2000, Doan 2000, Zhang 2002]; N-alpha-acetyl-L-arginine + 2-oxoglutarate + O2 -> 4-hydroxy-N-alpha-acetyl-L-arginine + succinate + CO2 + H2O (isozyme CS2) [Iwata-Reuyl 1993, Busby 1996]; proclavaminate + 2-oxoglutarate + O2 -> dihydroclavaminate + succinate + CO2 + H2O (stereochemical course of oxygen insertion) [Iwata-Reuyl 1993]; dependent on O2 and 2-oxoglutarate [Janc 1995, Busby 1995, Busby 1996, Zhou 1998, Lloyd 1999, Zhang 2000]; 1 or more histidine as well as cysteine residue located at or near the active site or in the metal binding site, critical for catalysis [Busby 1995]; proclavaminate + 2-oxoglutarate + O2 -> dihydroclavaminate + succinate + CO2 + H2O (saturation; product: product is a transient intermediate in the overall reaction process) [Busby 1996]; substrate-binding [Zhou 1998, Zhang 2000]; dihydroclavaminate + 2-oxoglutarate + O2 -> clavaminate + succinate + CO2 + H2O (syn-elimination of the requisite hydrogens) [Lloyd 1999]; N-alpha-acetyl-L-arginine + 2-oxoglutarate + O2 -> 4-hydroxy-N-alpha-acetyl-L-arginine + succinate + CO2 + H2O (isozyme CAS1) [Zhang 2000, Zhang 2002]; N-alpha-acetyl-L-arginine + 2-oxoglutarate + O2 -> 4-hydroxy-N-alpha-acetyl-L-arginine + succinate + CO2 + H2O (isozyme CAS2) [Doan 2000]; 2-oxoglutarate + O2 -> ? + H2O2 (in absence or presence of the substrate proclavaminate, inactivation of the enzyme) [Zhou 2001]; 2-oxoglutarate + O2 -> ? + H2O2 (molecular mechanism) [Zhou 2001]; 2-oxoglutarate + O2 -> ? + H2O2 (varying amounts of unsaturated six-coordinate ferrous species exist in the substrate complexes which correlate to this uncoupled reaction) [Zhou 2001]
Substrates and products in Streptomyces clavuligerus: structure-function correlation [Zhou 2001]
Metals and ions in Streptomyces clavuligerus: Fe2+ (required) [Townsend 2002, Salowe 1990, Salowe 1991, Elson 1992, Iwata-Reuyl 1993, Janc 1995, Busby 1995, Busby 1996, Baldwin 1997, Zhou 1998, Lloyd 1999, Khaleeli 2000, Doan 2000, Zhou 2001]; Fe2+ (conformation during catalytic reaction) [Townsend 2002, Zhou 1998, Zhou 2001, Zhang 2002]; Fe2+ (isozyme CS2, five and six-coordinate ferrous species in the enzyme-substrate complexes, structural model of conversion for the different reactions) [Townsend 2002, Zhou 2001]; Fe2+ (no ligand switching among the histidine residues of the protein) [Townsend 2002]; Fe2+ (isozyme CS2, a single ferrous active site) [Townsend 2002, Khaleeli 2000, Zhou 2001]; Fe2+ (1 ion per catalytically active enzyme molecule for the cyclization and the saturation reaction) [Busby 1996]; Fe2+ [Zhang 2000]; Fe2+ (H145 forms part of the HXE iron-binding motif in isozyme CAS2) [Doan 2000]; Fe2+ required [Chin 2011]; Fe2+ required, residues H183, D185, and H243 are involved in Fe2+-binding [Chin 2011]
Inhibitors (-) in Streptomyces clavuligerus: ascorbate (inactivation due to release of peroxide from reaction of ascorbate and O2 in absence of proclavaminate, but in presence of Fe2+, t1/2: 50 min, catalase protects) [Salowe 1990]; 4'-ethynyl proclavaminate (noncompetitive) [Iwata-Reuyl 1993]; 4'-vinyl proclavaminate (noncompetitive) [Iwata-Reuyl 1993]; 4-cyclopropyl proclavaminate (noncompetitive) [Iwata-Reuyl 1993]; Co2+ (complete inhibition competitive to Fe2+, but stabilizes the enzyme against self-inactivation in absence of proclavaminate) [Busby 1995]; diethyl dicarbonate (isozyme CS2, rapid inactivation at pH 6.0, 25°C, t1/2: 1.1 min) [Busby 1995]; N-ethylmaleimide (inactivation) [Busby 1995]; Co2+ (competitive) [Busby 1996]; N-bromoacetyl-L-arginine (isozyme CS2, inactivation, at 7.5 mM half-life of 11.2 min at 30°C, Co2+ competes, substrates protect) [Busby 1996]
Ki in Streptomyces clavuligerus: Ki of 4'-vinyl proclavaminate, 4'-ethynyl proclavaminate, and 4-cyclopropyl proclavaminate is in the range of 2-10 mM [Iwata-Reuyl 1993]; 38.3 mM for N-bromoacetyl-L-arginine (isozyme CS2, pH 7.0, 30°C) [Busby 1996]
KM in Streptomyces clavuligerus: steady-state kinetics [Salowe 1990]; 0.0019 mM for Fe2+ (pH 7.0, 22°C) [Salowe 1990]; 0.042 mM for 2-oxoglutarate (pH 7.0, 22°C) [Salowe 1990]; 0.19 mM for (2S,3R)-proclavaminate (pH 7.0, 22°C) [Salowe 1990]; 0.38 mM for rac-proclavaminate (pH 7.0, 22°C) [Salowe 1990]; kinetics [Salowe 1991]; 0.23 mM for N-alpha-acetyl-L-arginine (pH 7.0, 22°C) [Iwata-Reuyl 1993]; 0.13 mM for proclavaminate (isozyme CS2, pH 7.0, 22°C) [Busby 1995]; 0.22 mM for proclavaminate (isozyme CS1, pH 7.0, 22°C) [Busby 1995]
kcat in Streptomyces clavuligerus: 0.725 s-1 for rac-proclavaminate (pH 7.0, 40°C) [Salowe 1990]; 0.765 s-1 for (2S,3R)-proclavaminate (pH 7.0, 40°C) [Salowe 1990]; 6.4 s-1 for N-alpha-acetyl-L-arginine (pH 7.0, 22°C) [Iwata-Reuyl 1993]
Specific activity in Streptomyces clavuligerus: 0.57 µmol/min/mg (purified enzyme, 40°C) [Salowe 1990]; 0.4 µmol/min/mg (65fold purified enzyme) [Iwata-Reuyl 1993]; 0.8 µmol/min/mg (purified recombinant isozyme CS2) [Busby 1995]; 0.86 µmol/min/mg (purified recombinant isozyme CS1) [Busby 1995]; activity of wild-type and mutant in different growth media [Paradkar 1995]
Function in Streptomyces clavuligerus: evolution CAS1 is classified to the taurine catabolism dioxygenase TauD family with the Pfam accession of PF02668, referred to as subgroup II of the 2-oxoglutarate-Fe(II)-dioxygenase superfamily [Chin 2011]; evolution CAS2 is classified to the taurine catabolism dioxygenase TauD family with the Pfam accession of PF02668, referred to as subgroup II of the 2-oxoglutarate-Fe(II)-dioxygenase superfamily [Chin 2011]; structure simulations, docking, and modeling using the amino acid sequence CAS2, active site prediction, overview [Chin 2011]; structure simulations. docking, and modeling using the amino acid sequence of CAS1, active site prediction, residue R258 is involved in 2-oxoglutarate binding, overview [Chin 2011]; metabolism (the enzyme is involved in clavulanic acid biosynthesis) [Shrestha 2017]
Variants in Streptomyces clavuligerus: construction of a disruption mutant of isozyme cas2 by a gene replacement procedure, mutant shows no activity in starch-asparagine medium, but reduced activity, compared to the wild-type, in soy medium which is due to CAS1 isozyme, different regulation of the 2 isozymes concerning nutritional conditions [Paradkar 1995]; H109Q (isozyme CS2, site-directed mutagensis, 83% activity of clavaminate formation compared to the wild-type enzyme, unaltered hydroxylating activity) [Khaleeli 2000]; H122Q (isozyme CS2, site-directed mutagensis, 96% activity of clavaminate formation compared to the wild-type enzyme, unaltered hydroxylating activity) [Khaleeli 2000]; H131Q (isozyme CS2, site-directed mutagensis, 16% activity of clavaminate formation compared to the wild-type enzyme, unaltered hydroxylating activity) [Khaleeli 2000]; H145Q (isozyme CS2, site-directed mutagensis, no activity of clavaminate formation, but slight hydroxylating activity of deoxyguanidinoproclavaminate) [Khaleeli 2000]; H151Q (isozyme CS2, site-directed mutagensis, 10% activity of clavaminate formation compared to the wild-type enzyme, unaltered hydroxylating activity) [Khaleeli 2000]; H167Q (isozyme CS2, site-directed mutagensis, 95% activity of clavaminate formation compared to the wild-type enzyme, unaltered hydroxylating activity) [Khaleeli 2000]; H280Q (isozyme CS2, site-directed mutagensis, no activity of clavaminate formation, but slight hydroxylating activity of deoxyguanidinoproclavaminate) [Khaleeli 2000]; H297Q (isozyme CS2, site-directed mutagensis, 65% activity of clavaminate formation compared to the wild-type enzyme, unaltered hydroxylating activity) [Khaleeli 2000]; C162L (isozyme CAS2, site-directed mutagenesis, same activity in hydroxylation of N-alpha-acetyl-L-arginine as the wild-type enzyme) [Doan 2000]; C200L (isozyme CAS2, site-directed mutagenesis, 42% activity in hydroxylation of N-alpha-acetyl-L-arginine compared to the wild-type enzyme) [Doan 2000]; C201L (isozyme CAS2, site-directed mutagenesis, 40% activity in hydroxylation of N-alpha-acetyl-L-arginine compared to the wild-type enzyme) [Doan 2000]; C8L (isozyme CAS2, site-directed mutagenesis, 42% activity in hydroxylation of N-alpha-acetyl-L-arginine compared to the wild-type enzyme) [Doan 2000]; H109L (isozyme CAS2, site-directed mutagenesis, 86% activity in hydroxylation of N-alpha-acetyl-L-arginine compared to the wild-type enzyme) [Doan 2000]; H122L (isozyme CAS2, site-directed mutagenesis, below 1% activity in hydroxylation of N-alpha-acetyl-L-arginine compared to the wild-type enzyme) [Doan 2000]
Variants in Streptomyces clavuligerus: H131L (isozyme CAS2, site-directed mutagenesis, 36% activity in hydroxylation of N-alpha-acetyl-L-arginine compared to the wild-type enzyme) [Doan 2000]; H145E (isozyme CAS2, site-directed mutagenesis, below 1% activity in hydroxylation of N-alpha-acetyl-L-arginine compared to the wild-type enzyme) [Doan 2000]; H145L (isozyme CAS2, site-directed mutagenesis, below 1% activity in hydroxylation of N-alpha-acetyl-L-arginine compared to the wild-type enzyme) [Doan 2000]; H145Q (site-directed mutagenesis, no activity in hydroxylation of N-alpha-acetyl-L-arginine) [Doan 2000]; H151l (isozyme CAS2, site-directed mutagenesis, below 1% activity in hydroxylation of N-alpha-acetyl-L-arginine compared to the wild-type enzyme) [Doan 2000]; H167L (isozyme CAS2, site-directed mutagenesis, 19% activity in hydroxylation of N-alpha-acetyl-L-arginine compared to the wild-type enzyme) [Doan 2000]; H280L (isozyme CAS2, site-directed mutagenesis, 86% activity in hydroxylation of N-alpha-acetyl-L-arginine compared to the wild-type enzyme) [Doan 2000]; H297L (isozyme CAS2, site-directed mutagenesis, 3% activity in hydroxylation of N-alpha-acetyl-L-arginine compared to the wild-type enzyme) [Doan 2000]; Q154L (isozyme CAS2, site-directed mutagenesis, 23% activity in hydroxylation of N-alpha-acetyl-L-arginine compared to the wild-type enzyme) [Doan 2000]
Subunits in Streptomyces clavuligerus: monomer (1* 47000, enzyme form 1, SDS-PAGE) [Salowe 1990]; monomer (1* 46000, enzyme form 2, SDS-PAGE) [Salowe 1990]; monomer (1 * 35357-45000, CS1, mass spectrometry and SDS-PAGE) [Janc 1995]; monomer (1 * 35750-44000, CS2, mass spectrometry and SDS-PAGE) [Janc 1995]
Molecular weight in Streptomyces clavuligerus: 38000 Da (CS1, gel filtration) [Salowe 1990, Janc 1995]; 35360 Da (CS1, mass spectrometry) [Janc 1995, Busby 1995]; 35750 Da (CS2, mass spectrometry) [Janc 1995, Busby 1995]; 42000 Da (CS2, gel filtration) [Janc 1995]; 35360 Da (recombinant enzyme) [Busby 1995]; 35750 Da (recombinant enzyme) [Busby 1995]
pH optimum in Streptomyces clavuligerus: 7 (assay at) [Salowe 1990, Iwata-Reuyl 1993, Janc 1995, Busby 1995, Khaleeli 2000]
Temperature optimum in Streptomyces clavuligerus: 22 °C (room temperature, assay at) [Iwata-Reuyl 1993]; 23 °C (assay at) [Khaleeli 2000]
Stability in Streptomyces clavuligerus: Co2+ completely inhibits the enzyme, competitive to Fe2+, but also stabilizes the enzyme against self-inactivation in absence of proclavaminate [Busby 1995]
Storage in Streptomyces clavuligerus: -70°C, purified enzyme, frozen in liquid N2, stable for at least several months [Salowe 1990]
Oxidation stability in Streptomyces clavuligerus: inactivation due to release of peroxide from reaction of 2-oxoglutarate and O2 in absence of proclavaminate, in presence of Fe2+, t1/2: 5 min, with ascorbate instead of 2-oxoglutarate t1/2: 50 min, catalase protects [Salowe 1990, Busby 1995]; inactivation due to release of peroxide from reaction of 2-oxoglutarate and O2 in absence of proclavaminate, in presence of Fe2+, t1/2: 52 s, catalase partially protects [Janc 1995]
Crystal structure in Streptomyces clavuligerus: recombinant isozyme CAS1, hanging drop method, 2 M ammonium sulfate, 0.1 M Tris, 21°C, apoform crystals or in complex with Fe2+, N-alpha-acetyl-L-arginine, and the substrates 2-oxoglutarate and proclavaminate, X-ray diffraction structure determination for native and heavy atom derivatives and analysis [Zhang 2000]; anaerobically, recombinant isozyme CAS1, in complex with Fe2+, 2-oxoglutarate and deoxyguanidinoproclavaminate, hanging drop vapour diffusion method, protein solution: 20 mg/ml, reservoir solution: 0.1 M Tris, pH 7.5, 2 M ammonium sulfate, 10% glycerol, 20°C, treatment with NO under anaerobic conditions, structure determination and analysis [Zhang 2002]; moelcular dynamics simulation, model of the active site [Borowski 2007]
Cloning in Streptomyces clavuligerus: isozymes CS1 and CS2, overexpression in Escherichia coli JM101 [Busby 1995, Busby 1996]; isozymes CAS1 and CAS2 encoded by genes cas1 and cas2, respectively, genetic analysis [Paradkar 1995]; gene cs2, isozyme CS2, wild-type and mutants, overexpression in Escherichia coli JM101 [Khaleeli 2000]; Streptomyces venezuelae YJ028 is utilized as the heterologous host for the expression of four structural clavulanic acid biosynthesis genes, which encode carboxyethylarginine synthase (ceas2), beta-lactam synthetase (bls2), clavaminate synthase (cas2), and proclavaminate amidinohydrolase (pah2). The genes are cloned into pIBR25 expression vector containing ermE promoter to generate pBS4. The cas2 gene is also cloned into pSET152 to generate pCas2. It is then integrated into the genome of Streptomyces venezuelae YJ028 [Shrestha 2017]
Purification in Streptomyces clavuligerus: 92fold [Salowe 1990]; recombinant isozymes CS1 and CS2 to homogeneity, 10fold [Busby 1995]; recombinant wild-type and mutants of isozyme CS2 from Escherichia coli JM101 [Khaleeli 2000]
Application in Streptomyces clavuligerus: synthesis (chemo-enzymatic synthesis of bicyclic gamma-lactams using recombinant purified CAS2 isozyme, reaction mechanism) [Baldwin 1997]; synthesis (clavulanic acid intermediates: deoxygaunidinoproclavaminic acid, guanidinoproclavaminic acid, and dihydroclavaminic acid are heterologously produced in Streptomyces venezuelae recombinant using four sets of early genes from the clavulanic acid biosynthetic pathway) [Shrestha 2017]
Names used in Streptomyces clavuligerus: CS [Salowe 1991, Janc 1995, Busby 1995, Busby 1996, Zhou 1998, Lloyd 1999, Khaleeli 2000]; CAS [Elson 1992, Paradkar 1995, Baldwin 1997, Zhang 2000, Doan 2000]; CAS1 [Chin 2011]; CAS2 [Chin 2011, Shrestha 2017]; clavaminate synthase 1 [Chin 2011]; clavaminate synthase 2 [Chin 2011]

Protein in Streptomyces antibioticus: strain Tü 1718, CS3, no production of clavulanic acid [Janc 1995]
Reaction and mechanism in Streptomyces antibioticus: deoxyamidinoproclavaminate + 2-oxoglutarate + O2 = amidinoproclavaminate + succinate + CO2 (reaction mechanism) [Janc 1995]; dihydroclavaminate + 2-oxoglutarate + O2 = clavaminate + succinate + CO2 + H2O (reaction mechanism) [Janc 1995]; proclavaminate + 2-oxoglutarate + O2 = dihydroclavaminate + succinate + CO2 + H2O (reaction mechanism) [Janc 1995]
Natural substrates and products in Streptomyces antibioticus: deoxyamidinoproclavaminate + 2-oxoglutarate + O2 -> amidinoproclavaminate + succinate + CO2 + H2O [Janc 1995]; deoxyguanidinoproclavaminate + 2-oxoglutarate + O2 -> guanidinoproclavaminate + succinate + CO2 + H2O [Janc 1995]; dihydroclavaminate + 2-oxoglutarate + O2 -> clavaminate + succinate + CO2 + H2O [Janc 1995]; enzyme plays a critical role in the biosynthesis of the clavam metabolites [Janc 1995]; biosynthesic pathway of clavulanic acid, a beta-lactamase inhibitor [Janc 1995]; proclavaminate + 2-oxoglutarate + O2 -> dihydroclavaminate + succinate + CO2 + H2O [Janc 1995]
Substrates and products in Streptomyces antibioticus: (2S,3R)-proclavaminate + 2-oxoglutarate + O2 <=> clavaminate + succinate + CO2 + H2O [Janc 1995]; 2-oxoglutarate + O2 -> ? + H2O2 (side reaction in absence of proclavaminate, oxidative decarboxylation of 2-oxoglutarate in presence of Fe2+ and formation of peroxide, which inactivates the enzyme) [Janc 1995]; deoxyguanidinoproclavaminate + 2-oxoglutarate + O2 -> guanidinoproclavaminate + succinate + CO2 + H2O (hydroxylation) [Janc 1995]; dihydroclavaminate + 2-oxoglutarate + O2 -> clavaminate + succinate + CO2 + H2O (cyclization) [Janc 1995]; dependent on O2 and 2-oxoglutarate [Janc 1995]; proclavaminate + 2-oxoglutarate + O2 -> dihydroclavaminate + succinate + CO2 + H2O (saturation) [Janc 1995]; proclavaminate + 2-oxoglutarate + O2 -> dihydroclavaminate + succinate + CO2 + H2O (no activity with the racemic erythro isomers (2S,3S) and (2R,3R)) [Janc 1995]; proclavaminate + 2-oxoglutarate + O2 -> dihydroclavaminate + succinate + CO2 + H2O (specific for the threo-(2S,3R) enantiomer) [Janc 1995]
Metals and ions in Streptomyces antibioticus: Fe2+ (required) [Janc 1995]
KM in Streptomyces antibioticus: 0.0032 mM for Fe2+ (pH 7.0, 22°C) [Janc 1995]; 0.039 mM for 2-oxoglutarate (pH 7.0, 22°C) [Janc 1995]; 0.38 mM for (2S,3R)-proclavaminate (pH 7.0, 22°C) [Janc 1995]
Specific activity in Streptomyces antibioticus: 0.1 µmol/min/mg (purified enzyme) [Janc 1995]
Subunits in Streptomyces antibioticus: monomer (1 * 35839-38000, CS3, mass spectrometry and SDS-PAGE) [Janc 1995]
Molecular weight in Streptomyces antibioticus: 35840 Da (CS3, mass spectrometry) [Janc 1995]; 41000 Da (CS3, gel filtration) [Janc 1995]
pH optimum in Streptomyces antibioticus: 7 (assay at) [Janc 1995]
Storage in Streptomyces antibioticus: -80°C, purified protein, 50 mM MOPS, pH 7.0, 0.02 mM EDTA, 2 mM DTT, 50% glycerol, stable for at least 1 year [Janc 1995]
Purification in Streptomyces antibioticus: 12.5fold to homogeneity [Janc 1995]
Names used in Streptomyces antibioticus: CS [Janc 1995]

References:
[Townsend 2002] Townsend, C.A. New reactions in clavulanic acid biosynthesis (2002), Curr. Opin. Chem. Biol., 6, 583-589.
[Salowe 1990] Salowe, S.P.; Marsh, E.N.; Townsend, C.A. Purification and characterization of clavaminate synthase from Streptomyces clavuligerus: an unusual oxidative enzyme in natural product biosynthesis (1990), Biochemistry, 29, 6499-6508.
[Salowe 1991] Salowe, S.P.; Krol, W.J.; Iwata-Reuyl, D.; Townsend, C.A. Elucidation of the order of oxidations and identification of an intermediate in the multistep clavaminate synthase reaction (1991), Biochemistry, 30, 2281-2292.
[Elson 1992] Elson, S.W.; Baggaley, K.H.; Holland, S.; Nicholson, N.H.; Sime, J.T.; Woroniecki, S.R. Studies on the substrate specificity of clavaminic acid synthase and associated enzymes (1992), Bioorg. Med. Chem. Lett., 2, 1503-1508.
[Iwata-Reuyl 1993] Iwata-Reuyl, D.; Basak, A.; Silverman, L.S.; Engle, C.A.; Townsend, C.A. Synthesis and reaction of potential alternate substrates and mechanism-based inhibitors of clavaminate synthase (1993), J. Nat. Prod., 56, 1373-1396.
[Janc 1995] Janc, J.W.; Egan, L.A.; Townsend, C.A. Purification and characterization of clavaminate synthase from Streptomyces antibioticus. A multifunctional enzyme of clavam biosynthesis (1995), J. Biol. Chem., 270, 5399-5404.
[Busby 1995] Busby, R.W.; Chang, M.D.T.; Busby, R.C.; Wimp, J.; Townsend, C.A. Expression and purification of two isoenzymes of clavaminate synthase and initial characterization of the iron binding site. General error analysis in polymerase chain reaction amplification (1995), J. Biol. Chem., 270, 4262-4269.
[Paradkar 1995] Paradkar, A.S.; Jensen, S.E. Functional analysis of the gene encoding the clavaminate synthase 2 isoenzyme involved in clavulanic acid biosynthesis in Streptomyces clavuligerus (1995), J. Bacteriol., 177, 1307-1314.
[Busby 1996] Busby, R.W.; Townsend, C.A. A single monomeric iron center in clavaminate synthase catalyzes three nonsuccessive oxidative transformations (1996), Bioorg. Med. Chem., 4, 1059-1064.
[Baldwin 1997] Baldwin, J.E.; Adlington, R.M.; Bryans, J.S.; Lloyd, M.D.; Sewell, T.J.; Schofield, C.J.; Baggaley, K.H.; Cassels, R. Chemo-enzymic synthesis of bicyclic gamma-lactams using clavaminic acid synthase (1997), Tetrahedron, 53, 7011-7020.
[Zhou 1998] Zhou, J.; Gunsior, M.; Bachmann, B.O.; Townsend, C.A.; Solomon, E.I. Substrate binding to the alpha-ketoglutarate-dependent non-heme iron enzyme clavaminate synthase 2: coupling mechanism of oxidative decarboxylation and hydroxylation (1998), J. Am. Chem. Soc., 120, 13539-13540.
[Lloyd 1999] Lloyd, M.D.; Merritt, K.D.; Lee, V.; Sewell, T.J.; Wha-Son, B.; Baldwin, J.E.; Schofield, C.J.; Elson, S.W.; Baggaley, K.H.; Nicholson, N.H. Product-substrate engineering by bacteria: studies on clavaminate synthase, a trifunctional dioxygenase (1999), Tetrahedron, 55, 10201-10220.
[Zhang 2000] Zhang, Z.; Ren, J.; Stammers, D.K.; Baldwin, J.E.; Harlos, K.; Schofield, C.J. Structural origins of the selectivity of the trifunctional oxygenase clavaminic acid synthase (2000), Nat. Struct. Biol., 7, 127-133.
[Khaleeli 2000] Khaleeli, N.; Busby, R.W.; Townsend, C.A. Site-directed mutagenesis and biochemical analysis of the endogenous ligands in the ferrous active site of clavaminate synthase. The His-3 variant of the 2-His-1-carboxylate model (2000), Biochemistry, 39, 8666-8673.
[Doan 2000] Doan, L.X.; Hassan, A.; Lipscomb, S.J.; Dhanda, A.; Zhang, Z.; Schofield, C.J. Mutagenesis studies on the iron binding ligands of clavaminic acid synthase (2000), Biochem. Biophys. Res. Commun., 279, 240-244.
[Zhou 2001] Zhou, J.; Kelly, W.L.; Bachmann, B.O.; Gunsior, M.; Townsend, C.A.; Solomon, E.I. Spectroscopic studies of substrate interactions with clavaminate synthase 2, a multifunctional a-KG-dependent non-heme iron enzyme: correlation with mchanisms and reactivities (2001), J. Am. Chem. Soc., 123, 7388-7398.
[Zhang 2002] Zhang, Z.; Ren, J.s.; Harlos, K.; McKinnon, C.H.; Clifton, I.J.; Schofield, C.J. Crystal structure of a clavaminate synthase-Fe(II)-2-oxoglutarate-substrate-NO complex: evidence for metal centred rearrangements (2002), FEBS Lett., 517, 7-12.
[Borowski 2007] Borowski, T.; de Marothy, S.; Broclawik, E.; Schofield, C.J.; Siegbahn, P.E. Mechanism for cyclization reaction by clavaminic acid synthase. Insights from modeling studies (2007), Biochemistry, 46, 3682-3691.
[Chin 2011] Chin, H.; Goh, K.; Teo, K.; Chan, M.; Lee, S.; Ong, L. Predicting the catalytic sites of Streptomyces clavuligerus deacetylcephalosporin C synthase and clavaminate synthase 2 (2011), Afr. J. Microbiol. Res., 5, 3357-3366.
[Shrestha 2017] Shrestha, B.; Dhakal, D.; Darsandhari, S.; Pandey, R.; Pokhrel, A.; Jnawali, H.; Sohng, J. Heterologous production of clavulanic acid intermediates in Streptomyces venezuelae (2017), Biotechnol. Bioprocess Eng., 22, 359-365 .